Thioacetamide (part 6 of 9)
Rattus norvegicus, Comparative Toxicogenomics Database, MeSH D013853

- pomegranate fruit rind promotes the reaction [Curcumin inhibits the reaction [Thioacetamide results in decreased expression of NFE2L2 mRNA]] (PMID 32718261)
- rebaudioside A inhibits the reaction [Thioacetamide results in decreased expression of NFE2L2 protein] (PMID 30883860)
- Ursodeoxycholic Acid inhibits the reaction [Thioacetamide results in decreased expression of NFE2L2 protein] (PMID 34155936)
- Verapamil inhibits the reaction [Thioacetamide results in decreased expression of NFE2L2 mRNA] (PMID 30526075)
- Verapamil inhibits the reaction [Thioacetamide results in decreased expression of NFE2L2 protein] (PMID 30295103)
- Verapamil promotes the reaction [Cilostazol inhibits the reaction [Thioacetamide results in decreased expression of NFE2L2 protein]] (PMID 30295103)
- chrysin inhibits the reaction [Thioacetamide results in increased expression of NFKB1 protein] (PMID 30500344)
- Febuxostat inhibits the reaction [Thioacetamide results in increased expression of NFKB1 protein] (PMID 39489394)
- Lactulose inhibits the reaction [Thioacetamide results in increased expression of NFKB1 protein] (PMID 35961375)
- SB-332235 inhibits the reaction [Thioacetamide results in increased expression of NFKB1 protein] (PMID 35961375)
- [Diethylnitrosamine co-treated with Thioacetamide] results in decreased expression of NLRP12 mRNA (PMID 28943392)
- [Diethylnitrosamine co-treated with Thioacetamide] results in decreased expression of NNMT mRNA (PMID 28943392)
- carvacrol inhibits the reaction [Thioacetamide results in increased expression of NOS2 protein] (PMID 34155936)
- Curcumin inhibits the reaction [Thioacetamide results in increased expression of NOS2 protein] (PMID 32718261)
- Methimazole inhibits the reaction [Thioacetamide results in increased expression of NOS2 protein] (PMID 22564261)
- pomegranate fruit rind inhibits the reaction [Thioacetamide results in increased expression of NOS2 protein] (PMID 32718261)
- pomegranate fruit rind promotes the reaction [Curcumin inhibits the reaction [Thioacetamide results in increased expression of NOS2 protein]] (PMID 32718261)
- salvianolic acid A inhibits the reaction [Thioacetamide results in increased expression of NOS2 protein] (PMID 19822164)
- salvianolic acid B inhibits the reaction [Thioacetamide results in increased expression of NOS2 protein] (PMID 19822164)
- Silymarin inhibits the reaction [Thioacetamide results in increased expression of NOS2 protein] (PMID 38504479)
- thymoquinone inhibits the reaction [Thioacetamide results in increased expression of NOS2 protein] (PMID 38504479)
- Ursodeoxycholic Acid inhibits the reaction [Thioacetamide results in increased expression of NOS2 protein] (PMID 34155936)
- Thioacetamide promotes the reaction [NOS3 protein results in increased chemical synthesis of Nitric Oxide] (PMID 15207323)
- Niclosamide inhibits the reaction [Thioacetamide results in increased expression of NOTCH1 mRNA] (PMID 32961231)
- Poloxamer promotes the reaction [Niclosamide inhibits the reaction [Thioacetamide results in increased expression of NOTCH1 mRNA]] (PMID 32961231)
- S100B protein promotes the reaction [Thioacetamide results in increased expression of NOX1 protein] (PMID 34792689)
- S100B protein promotes the reaction [VEGFA protein promotes the reaction [Thioacetamide results in increased expression of NOX1 protein]] (PMID 34792689)
- VEGFA protein promotes the reaction [S100B protein promotes the reaction [Thioacetamide results in increased expression of NOX1 protein]] (PMID 34792689)
- VEGFA protein promotes the reaction [Thioacetamide results in increased expression of NOX1 protein] (PMID 34792689)
- [Diethylnitrosamine co-treated with Thioacetamide] results in increased expression of NPDC1 mRNA (PMID 28943392)
- [Diethylnitrosamine co-treated with Thioacetamide] results in increased expression of NPM1 mRNA (PMID 28943392)
- Cilostazol inhibits the reaction [Thioacetamide results in decreased expression of NQO1 protein] (PMID 30295103)
- [Diethylnitrosamine co-treated with Thioacetamide co-treated with Thioctic Acid] results in increased expression of NQO1 mRNA (PMID 23830814)
- [Diethylnitrosamine co-treated with Thioacetamide] results in increased expression of NQO1 mRNA (PMID 23830814, 28943392)
- Verapamil inhibits the reaction [Thioacetamide results in decreased expression of NQO1 protein] (PMID 30295103)
- Verapamil promotes the reaction [Cilostazol inhibits the reaction [Thioacetamide results in decreased expression of NQO1 protein]] (PMID 30295103)
- [Diethylnitrosamine co-treated with Thioacetamide] results in decreased expression of NUPR1 mRNA (PMID 28943392)
- [Diethylnitrosamine co-treated with Thioacetamide] results in decreased expression of OAF mRNA (PMID 28943392)
- [Diethylnitrosamine co-treated with Thioacetamide] results in decreased expression of OAT mRNA (PMID 28943392)
- [Diethylnitrosamine co-treated with Thioacetamide] results in decreased expression of OBP3 mRNA (PMID 28943392)
- Lactulose inhibits the reaction [[Thioacetamide co-treated with Galactosamine co-treated with Lipopolysaccharides] results in decreased expression of OCLN mRNA] (PMID 36414212)
- Lactulose inhibits the reaction [[Thioacetamide co-treated with Galactosamine co-treated with Lipopolysaccharides] results in decreased expression of OCLN protein] (PMID 36414212)
- qingdu inhibits the reaction [[Thioacetamide co-treated with Galactosamine co-treated with Lipopolysaccharides] results in decreased expression of OCLN mRNA] (PMID 36414212)
- qingdu inhibits the reaction [[Thioacetamide co-treated with Galactosamine co-treated with Lipopolysaccharides] results in decreased expression of OCLN protein] (PMID 36414212)
- [Thioacetamide co-treated with Galactosamine co-treated with Lipopolysaccharides] results in decreased expression of OCLN mRNA (PMID 36414212)
- [Thioacetamide co-treated with Galactosamine co-treated with Lipopolysaccharides] results in decreased expression of OCLN protein (PMID 36414212)
- [Diethylnitrosamine co-treated with Thioacetamide] results in decreased expression of ONECUT1 mRNA (PMID 28943392)
- [Diethylnitrosamine co-treated with Thioacetamide] results in decreased expression of OR1F26 mRNA (PMID 28943392)
- [Diethylnitrosamine co-treated with Thioacetamide] results in decreased expression of OR4F7C mRNA (PMID 28943392)
- [Diethylnitrosamine co-treated with Thioacetamide] results in decreased expression of PCK1 mRNA (PMID 28943392)
- Thioctic Acid inhibits the reaction [Thioacetamide results in increased expression of PCNA protein] (PMID 21251946)
- [Diethylnitrosamine co-treated with Thioacetamide] results in increased expression of PCP4 mRNA (PMID 28943392)
- Cysteine inhibits the reaction [Thioacetamide results in increased expression of PDGFRB protein] (PMID 15158331)
- inchinko-to inhibits the reaction [Thioacetamide results in increased expression of PDGFRB protein] (PMID 15288473)
- Iron, Dietary affects the reaction [Thioacetamide affects the expression of PDGFRB mRNA] (PMID 18032466)
- Methionine inhibits the reaction [Thioacetamide results in increased expression of PDGFRB protein] (PMID 15158331)
- [Diethylnitrosamine co-treated with Thioacetamide] results in decreased expression of PEMT mRNA (PMID 28943392)
- [Diethylnitrosamine co-treated with Thioacetamide] results in decreased expression of PFKFB1 mRNA (PMID 28943392)
- [Diethylnitrosamine co-treated with Thioacetamide] results in increased expression of PHGDH mRNA (PMID 28943392)
- Lactulose inhibits the reaction [Thioacetamide results in decreased phosphorylation of PIK3R1 protein] (PMID 35961375)
- SB-332235 inhibits the reaction [Thioacetamide results in decreased phosphorylation of PIK3R1 protein] (PMID 35961375)
- [Diethylnitrosamine co-treated with Thioacetamide] results in increased expression of PILRA mRNA (PMID 28943392)
- [Diethylnitrosamine co-treated with Thioacetamide] results in decreased expression of PKLR mRNA (PMID 28943392)
- [Diethylnitrosamine co-treated with Thioacetamide] results in increased expression of PLA1A mRNA (PMID 28943392)
- [Diethylnitrosamine co-treated with Thioacetamide] results in increased expression of PLA2G7 mRNA (PMID 28943392)
- [Diethylnitrosamine co-treated with Thioacetamide] results in decreased expression of PLEKHB1 mRNA (PMID 28943392)
- [Diethylnitrosamine co-treated with Thioacetamide] results in increased expression of PMM1 mRNA (PMID 28943392)
- [Diethylnitrosamine co-treated with Thioacetamide] results in decreased expression of PRODH mRNA (PMID 28943392)
- [Diethylnitrosamine co-treated with Thioacetamide] results in decreased expression of PRODH2 mRNA (PMID 28943392)
- [Diethylnitrosamine co-treated with Thioacetamide] results in increased expression of PTGR1 mRNA (PMID 28943392)
- [Diethylnitrosamine co-treated with Thioacetamide] results in increased expression of PTGS2 mRNA (PMID 23830814)
- Eugenol inhibits the reaction [Thioacetamide results in increased expression of PTGS2] (PMID 20036707)
- Eugenol inhibits the reaction [Thioacetamide results in increased expression of PTGS2 protein] (PMID 20036707)
- S100B protein promotes the reaction [Thioacetamide results in increased expression of PTGS2 protein] (PMID 34792689)
- S100B protein promotes the reaction [VEGFA protein promotes the reaction [Thioacetamide results in increased expression of PTGS2 protein]] (PMID 34792689)
- Thioctic Acid inhibits the reaction [[Diethylnitrosamine co-treated with Thioacetamide] results in increased expression of PTGS2 mRNA] (PMID 23830814)
- VEGFA protein promotes the reaction [S100B protein promotes the reaction [Thioacetamide results in increased expression of PTGS2 protein]] (PMID 34792689)
- [Diethylnitrosamine co-treated with Thioacetamide] results in decreased expression of PTPRD mRNA (PMID 28943392)
- Thioacetamide results in increased phosphorylation of and results in decreased activity of RB1 protein (PMID 15953624)
- [Diethylnitrosamine co-treated with Thioacetamide] results in increased expression of RCN1 mRNA (PMID 28943392)
- [Diethylnitrosamine co-treated with Thioacetamide] results in decreased expression of RDH7 mRNA (PMID 28943392)
- [Diethylnitrosamine co-treated with Thioacetamide] results in increased expression of REEP5 mRNA (PMID 28943392)
- AM 1241 inhibits the reaction [Thioacetamide results in increased expression of RELA protein] (PMID 33503444)
- Curcumin inhibits the reaction [Thioacetamide results in increased expression of RELA protein] (PMID 32718261)
- desloratadine inhibits the reaction [Thioacetamide results in increased expression of RELA protein] (PMID 39672344)
- pomegranate fruit rind inhibits the reaction [Thioacetamide results in increased expression of RELA protein] (PMID 32718261)
- pomegranate fruit rind promotes the reaction [Curcumin inhibits the reaction [Thioacetamide results in increased expression of RELA protein]] (PMID 32718261)
- rebaudioside A inhibits the reaction [Thioacetamide results in increased expression of RELA protein] (PMID 30883860)
- Silymarin inhibits the reaction [Thioacetamide results in increased expression of RELA protein] (PMID 33503444)
- [Diethylnitrosamine co-treated with Thioacetamide] results in increased expression of RGS11 mRNA (PMID 28943392)
- [Melatonin co-treated with Thioacetamide] results in increased expression of RIPK3 protein (PMID 31967703)
- [Diethylnitrosamine co-treated with Thioacetamide] results in decreased expression of RNASE4 mRNA (PMID 28943392)
- [Diethylnitrosamine co-treated with Thioacetamide] results in increased expression of RT1-DA mRNA (PMID 28943392)
- [Diethylnitrosamine co-treated with Thioacetamide] results in increased expression of RT1-DB1 mRNA (PMID 28943392)
- [Diethylnitrosamine co-treated with Thioacetamide] results in increased expression of RTKN mRNA (PMID 28943392)
- [Diethylnitrosamine co-treated with Thioacetamide] results in decreased expression of RTP3 mRNA (PMID 28943392)
- [Diethylnitrosamine co-treated with Thioacetamide] results in decreased expression of RUP2 mRNA (PMID 28943392)
- [Diethylnitrosamine co-treated with Thioacetamide] results in increased expression of S100A10 mRNA (PMID 28943392)
- [Diethylnitrosamine co-treated with Thioacetamide] results in increased expression of S100A4 mRNA (PMID 28943392)
- [Diethylnitrosamine co-treated with Thioacetamide] results in increased expression of S100A6 mRNA (PMID 28943392)
- [Diethylnitrosamine co-treated with Thioacetamide] results in increased expression of S100A9 mRNA (PMID 28943392)
- FPS-ZM1 inhibits the reaction [S100B protein promotes the reaction [Thioacetamide results in increased expression of and results in increased secretion of VEGFA protein]] (PMID 34792689)
- S100B protein inhibits the reaction [FPS-ZM1 inhibits the reaction [Thioacetamide results in increased expression of and results in increased secretion of VEGFA protein]] (PMID 34792689)
- S100B protein promotes the reaction [Thioacetamide results in increased expression of TLR2 protein] (PMID 34792689)
- S100B protein promotes the reaction [Thioacetamide results in increased expression of TNF mRNA] (PMID 34792689)
- S100B protein promotes the reaction [Thioacetamide results in increased expression of TNF protein] (PMID 34792689)
- S100B protein promotes the reaction [Thioacetamide results in increased expression of VEGFA mRNA] (PMID 34792689)
- S100B protein promotes the reaction [Thioacetamide results in increased expression of VEGFA protein] (PMID 34792689)
- S100B protein promotes the reaction [Thioacetamide results in increased secretion of TNF protein] (PMID 34792689)
- S100B protein promotes the reaction [Thioacetamide results in increased secretion of VEGFA protein] (PMID 34792689)
- S100B protein promotes the reaction [VEGFA protein promotes the reaction [Thioacetamide results in increased expression of TNF mRNA]] (PMID 34792689)
- Thioacetamide results in increased expression of and results in increased secretion of S100B protein (PMID 34792689)
- VEGFA protein promotes the reaction [S100B protein promotes the reaction [Thioacetamide results in increased expression of TNF mRNA]] (PMID 34792689)
- [Diethylnitrosamine co-treated with Thioacetamide] results in decreased expression of SAH mRNA (PMID 28943392)
- [Diethylnitrosamine co-treated with Thioacetamide] results in decreased expression of SCD1 mRNA (PMID 28943392)
- [Diethylnitrosamine co-treated with Thioacetamide] results in increased expression of SCD2 mRNA (PMID 28943392)
- [Diethylnitrosamine co-treated with Thioacetamide] results in decreased expression of SDC2 mRNA (PMID 28943392)
- [Diethylnitrosamine co-treated with Thioacetamide] results in increased expression of SDCBP mRNA (PMID 28943392)
- Thioacetamide results in decreased expression of and results in decreased activity of SDS protein (PMID 15724435)
- [Diethylnitrosamine co-treated with Thioacetamide] results in decreased expression of SERPINA3M mRNA (PMID 28943392)
- [Diethylnitrosamine co-treated with Thioacetamide] results in decreased expression of SERPINA4 mRNA (PMID 28943392)
- [Diethylnitrosamine co-treated with Thioacetamide] results in decreased expression of SERPINA6 mRNA (PMID 28943392)
- [Diethylnitrosamine co-treated with Thioacetamide] results in increased expression of SERPINB1A mRNA (PMID 28943392)
- [Diethylnitrosamine co-treated with Thioacetamide] results in increased expression of SERPINB1B mRNA (PMID 28943392)
- [Diethylnitrosamine co-treated with Thioacetamide] results in decreased expression of SERPINC1 mRNA (PMID 28943392)
- [Diethylnitrosamine co-treated with Thioacetamide] results in decreased expression of SERPIND1 mRNA (PMID 28943392)
- [Diethylnitrosamine co-treated with Thioacetamide] results in increased expression of SERPINE1 mRNA (PMID 23830814)
- Curcumin inhibits the reaction [Thioacetamide results in increased expression of SERPINH1 mRNA] (PMID 24704557)
- silybin-phytosome inhibits the reaction [Thioacetamide results in increased expression of SERPINH1 mRNA] (PMID 24704557)
- Thioctic Acid inhibits the reaction [Thioacetamide results in increased expression of SERPINH1 mRNA] (PMID 24704557)
- [Diethylnitrosamine co-treated with Thioacetamide] results in decreased expression of SEZ6 mRNA (PMID 28943392)
- honokiol inhibits the reaction [Thioacetamide results in decreased expression of and results in decreased activity of SIRT3 protein] (PMID 33522075)
- Thioacetamide results in decreased expression of and results in decreased activity of SIRT3 protein (PMID 33522075)
- [Diethylnitrosamine co-treated with Thioacetamide] results in decreased expression of SLC10A1 mRNA (PMID 28943392)
- [Diethylnitrosamine co-treated with Thioacetamide] results in decreased expression of SLC13A3 mRNA (PMID 28943392)
- [Diethylnitrosamine co-treated with Thioacetamide] results in decreased expression of SLC13A5 mRNA (PMID 28943392)
- [Diethylnitrosamine co-treated with Thioacetamide] results in decreased expression of SLC16A11 mRNA (PMID 28943392)
- [Diethylnitrosamine co-treated with Thioacetamide] results in increased expression of SLC16A6 mRNA (PMID 28943392)
- [Diethylnitrosamine co-treated with Thioacetamide] results in decreased expression of SLC22A7 mRNA (PMID 28943392)
- [Diethylnitrosamine co-treated with Thioacetamide] results in decreased expression of SLC25A47 mRNA (PMID 28943392)
- [Diethylnitrosamine co-treated with Thioacetamide] results in decreased expression of SLC27A5 mRNA (PMID 28943392)
- [Diethylnitrosamine co-treated with Thioacetamide] results in increased expression of SLC2A1 protein (PMID 28903497)
- [Diethylnitrosamine co-treated with Thioacetamide] results in decreased expression of SLC37A4 mRNA (PMID 28943392)
- [Diethylnitrosamine co-treated with Thioacetamide] results in decreased expression of SLC46A1 mRNA (PMID 28943392)
- [Diethylnitrosamine co-treated with Thioacetamide] results in decreased expression of SLC6A13 mRNA (PMID 28943392)
- [Diethylnitrosamine co-treated with Thioacetamide] results in decreased expression of SLCO1A4 mRNA (PMID 28943392)
- [Diethylnitrosamine co-treated with Thioacetamide] results in decreased expression of SLCO1B2 mRNA (PMID 28943392)
- [Diethylnitrosamine co-treated with Thioacetamide] results in decreased expression of SLK protein (PMID 27914986)
- [Diethylnitrosamine co-treated with Thioacetamide] results in increased expression of SLPI mRNA (PMID 28943392)
- Lipopolysaccharides promotes the reaction [Thioacetamide results in increased expression of SMAD2 mRNA] (PMID 17621560)
- Curcumin inhibits the reaction [Thioacetamide results in increased phosphorylation of SMAD3 protein] (PMID 32718261)
- ferulic acid inhibits the reaction [Thioacetamide results in increased phosphorylation of SMAD3 protein] (PMID 32278740)
- Gallic Acid inhibits the reaction [Thioacetamide results in increased phosphorylation of SMAD3 protein] (PMID 32278740)
- pomegranate fruit rind inhibits the reaction [Thioacetamide results in increased phosphorylation of SMAD3 protein] (PMID 32718261)
- pomegranate fruit rind promotes the reaction [Curcumin inhibits the reaction [Thioacetamide results in increased phosphorylation of SMAD3 protein]] (PMID 32718261)
- Silymarin inhibits the reaction [Thioacetamide results in increased expression of SMAD3 mRNA] (PMID 38504479)
- Silymarin inhibits the reaction [Thioacetamide results in increased phosphorylation of SMAD3 protein] (PMID 32278740)
- thymoquinone inhibits the reaction [Thioacetamide results in increased expression of SMAD3 mRNA] (PMID 38504479)
- rebaudioside A inhibits the reaction [Thioacetamide results in decreased expression of SMAD7 protein] (PMID 30883860)
- Silymarin inhibits the reaction [Thioacetamide results in increased expression of SMAD7 mRNA] (PMID 38504479)
- thymoquinone inhibits the reaction [Thioacetamide results in increased expression of SMAD7 mRNA] (PMID 38504479)
- [Diethylnitrosamine co-treated with Thioacetamide] results in increased expression of SMOC2 mRNA (PMID 28943392)
- Cilostazol inhibits the reaction [Thioacetamide results in decreased activity of SOD1 protein] (PMID 30295103)
- indole-3-carbinol inhibits the reaction [Thioacetamide results in decreased expression of SOD1 protein] (PMID 37150287)
- [Verapamil co-treated with Cilostazol] inhibits the reaction [Thioacetamide results in decreased activity of SOD1 protein] (PMID 30295103)
- Verapamil inhibits the reaction [Thioacetamide results in decreased activity of SOD1 protein] (PMID 30295103)
- [Diethylnitrosamine co-treated with Thioacetamide] results in increased expression of SOX4 mRNA (PMID 28943392)
- [Diethylnitrosamine co-treated with Thioacetamide] results in increased expression of SPARC mRNA (PMID 28943392)
- [Diethylnitrosamine co-treated with Thioacetamide] results in decreased expression of SPIN2A mRNA (PMID 28943392)
- [Diethylnitrosamine co-treated with Thioacetamide] results in decreased expression of SPIN2B mRNA (PMID 28943392)
- halofuginone inhibits the reaction [Thioacetamide results in increased expression of SPP1 mRNA] (PMID 17180598)
- Mesalamine inhibits the reaction [Thioacetamide results in increased expression of SPP1 protein] (PMID 29738702)
- [Diethylnitrosamine co-treated with Thioacetamide] results in decreased expression of SRD5A1 mRNA (PMID 28943392)
- [Diethylnitrosamine co-treated with Thioacetamide] results in decreased expression of STAC3 mRNA (PMID 28943392)
- [Diethylnitrosamine co-treated with Thioacetamide] results in decreased expression of SULT1C1 mRNA (PMID 28943392)
- [Diethylnitrosamine co-treated with Thioacetamide] results in decreased expression of SULT1C2A mRNA (PMID 28943392)
- [Diethylnitrosamine co-treated with Thioacetamide] results in decreased expression of SULT1E1 mRNA (PMID 28943392)
- [Diethylnitrosamine co-treated with Thioacetamide] results in decreased expression of SULT2A1 mRNA (PMID 28943392)
- [Diethylnitrosamine co-treated with Thioacetamide] results in decreased expression of SURF6 mRNA (PMID 28943392)
- [Diethylnitrosamine co-treated with Thioacetamide] results in increased expression of SV2B mRNA (PMID 28943392)
- desloratadine inhibits the reaction [Thioacetamide results in increased expression of TAK1 protein] (PMID 39672344)
- [Diethylnitrosamine co-treated with Thioacetamide] results in increased expression of TALDO1 mRNA (PMID 28943392)
- [Diethylnitrosamine co-treated with Thioacetamide] results in increased expression of TAX1BP3 mRNA (PMID 28943392)
- [Diethylnitrosamine co-treated with Thioacetamide] results in increased expression of TCEAL9 mRNA (PMID 28943392)
- AM 1241 inhibits the reaction [Thioacetamide results in increased expression of TGFB1 mRNA] (PMID 33503444)
- Berberine inhibits the reaction [Thioacetamide results in increased expression of TGFB1 mRNA] (PMID 30138605)
- carvacrol inhibits the reaction [Thioacetamide results in increased expression of TGFB1 protein] (PMID 34155936)
- chloroquine diphosphate inhibits the reaction [Thioacetamide results in increased expression of TGFB1 mRNA] (PMID 29133031)
- chloroquine diphosphate promotes the reaction [Doxorubicin inhibits the reaction [Thioacetamide results in increased expression of TGFB1 mRNA]] (PMID 29133031)
- Coffee inhibits the reaction [Thioacetamide results in increased expression of TGFB1 protein] (PMID 22899499)
- Curcumin inhibits the reaction [Thioacetamide results in increased expression of TGFB1 protein] (PMID 24704557, 32718261)
- Cyclosporine inhibits the reaction [Thioacetamide results in increased expression of TGFB1 mRNA] (PMID 15770714)
- Cysteine inhibits the reaction [Thioacetamide results in increased expression of TGFB1 mRNA] (PMID 15158331)
- desloratadine inhibits the reaction [Thioacetamide results in increased expression of TGFB1 protein] (PMID 39672344)
- Doxorubicin inhibits the reaction [Thioacetamide results in increased expression of TGFB1 mRNA] (PMID 29133031)
- Doxorubicin promotes the reaction [chloroquine diphosphate inhibits the reaction [Thioacetamide results in increased expression of TGFB1 mRNA]] (PMID 29133031)
- Drugs, Chinese Herbal inhibits the reaction [Thioacetamide results in increased expression of TGFB1 mRNA] (PMID 17629604)
- Emodin inhibits the reaction [Thioacetamide results in increased expression of TGFB1 mRNA] (PMID 15288473)
- ferulic acid inhibits the reaction [Thioacetamide results in increased expression of TGFB1 protein] (PMID 32278740)
- gadolinium chloride inhibits the reaction [Thioacetamide results in increased expression of TGFB1 mRNA] (PMID 15964588)
- Gallic Acid inhibits the reaction [Thioacetamide results in increased expression of TGFB1 protein] (PMID 32278740)
- inchinko-to inhibits the reaction [Thioacetamide results in increased expression of TGFB1 mRNA] (PMID 15288473)
- Iron, Dietary affects the reaction [Thioacetamide affects the expression of TGFB1 mRNA] (PMID 18032466)
- Lipopolysaccharides inhibits the reaction [Thioacetamide results in increased expression of TGFB1 mRNA] (PMID 17621560)
- Mesalamine inhibits the reaction [Thioacetamide results in increased expression of TGFB1 protein] (PMID 29738702)
- Methionine inhibits the reaction [Thioacetamide results in increased expression of TGFB1 mRNA] (PMID 15158331)
- pirinixic acid inhibits the reaction [Thioacetamide results in increased expression of TGFB1 mRNA] (PMID 15474484)
- pomegranate fruit rind inhibits the reaction [Thioacetamide results in increased expression of TGFB1 protein] (PMID 32718261)
- pomegranate fruit rind promotes the reaction [Curcumin inhibits the reaction [Thioacetamide results in increased expression of TGFB1 protein]] (PMID 32718261)
- rebaudioside A inhibits the reaction [Thioacetamide results in increased expression of TGFB1 protein] (PMID 30883860)
- silybin-phytosome inhibits the reaction [Thioacetamide results in increased expression of TGFB1 protein] (PMID 24704557)
- Silymarin inhibits the reaction [Thioacetamide results in increased expression of TGFB1 mRNA] (PMID 33503444)
- Silymarin inhibits the reaction [Thioacetamide results in increased expression of TGFB1 protein] (PMID 32278740)
- Sirolimus inhibits the reaction [Thioacetamide results in increased expression of TGFB1 mRNA] (PMID 17050028)
- Thalidomide inhibits the reaction [Thioacetamide results in increased expression of TGFB1 mRNA] (PMID 15464241)
- Thioctic Acid inhibits the reaction [Thioacetamide results in increased expression of TGFB1 mRNA] (PMID 21251946)
- Thioctic Acid inhibits the reaction [Thioacetamide results in increased expression of TGFB1 protein] (PMID 24704557)
- Ursodeoxycholic Acid inhibits the reaction [Thioacetamide results in increased expression of TGFB1 protein] (PMID 34155936)
- vinpocetine inhibits the reaction [Thioacetamide results in increased expression of TGFB1 protein] (PMID 32840391)
- Silymarin inhibits the reaction [Thioacetamide results in increased expression of TGFB1I1 mRNA] (PMID 38504479)
- thymoquinone inhibits the reaction [Thioacetamide results in increased expression of TGFB1I1 mRNA] (PMID 38504479)
- Cysteine inhibits the reaction [Thioacetamide results in increased expression of TGFB2 mRNA] (PMID 15158331)
- [Diethylnitrosamine co-treated with Thioacetamide co-treated with Thioctic Acid] affects the expression of TGFB2 mRNA (PMID 23830814)
- Methionine inhibits the reaction [Thioacetamide results in increased expression of TGFB2 mRNA] (PMID 15158331)
- [Thioacetamide co-treated with Cyclosporine] results in increased expression of TGFBR1 protein (PMID 15770714)
- [Thioacetamide co-treated with Lipopolysaccharides] results in increased expression of TGFBR1 mRNA (PMID 17621560)
